Relations of Homo sapiens ZNF763 in Comparative Toxicogenomics Database, through Pathway Commons
This database curates links between chemicals and genes. Its gene-to-gene pairs are inferred by rule, often only because both genes are linked to the same chemical, so the cited papers may not show a direct effect.

ZNF763 has its expression controlled by NOG [PMID 27188386].
ZNF763 is affected by Resveratrol [PMID 23557933]; acrylamide [PMID 32763439]; aristolochic acid A [PMID 33212167]; atrazine [PMID 22378314]; benzo[a]pyrene [PMID 27901495]; crocidolite asbestos [PMID 29523930]; dorsomorphin [PMID 27188386]; entinostat [PMID 26272509, 27188386]; lead(0) [PMID 28903495]; leflunomide [PMID 28988120]; methylmercury chloride [PMID 28001369]; phenylmercury acetate [PMID 26272509, 27188386]; sodium arsenite [PMID 34032870]; trichostatin A [PMID 24935251, 26272509, 27188386]; valproic acid [PMID 23179753, 26272509, 27188386, 28001369]; vorinostat [PMID 27188386].